alpha-hydroxyheme (cpd32755) in ModelSEED biochemistry

formula C34H30FeN4O5, charge -2, mass 630.482; SMILES C=Cc1c(C)c2[n]3c1C(=O)C1=C(C)C(=CC)C4=[N+]1[Fe-2]31[n]3c(c(C)c(CCC(=O)[O-])c3=CC3=[N+]1C(=C2)C(C)=C3CCC(=O)[O-])=C4; InChIKey QPGQTUSOXCVFSH-CEPNNTPPSA-L

MetaCyc CPD-19720

Formed in:
- O2 + Heme + Reduced flavin <=> H2O + H+ + Flavin + alpha-hydroxyheme (rxn48114)
Consumed in:
- O2 + 2 H+ + alpha-hydroxyheme => H2O + CO + verdoheme (rxn46003)